MNXR185448: carotenoid phi-ring synthase

Reaction: all-trans-beta-carotene + 2 Acceptor = 2 a reduced two electron carrier + beta-Isorenieratene
Not balanced or not checked.
Compounds:
- all-trans-beta-carotene (MNXM1108250; chebi:17579), C40H56, charge 0, SMILES CC1=C(/C=C/C(C)=C/C=C/C(C)=C/C=C/C=C(C)/C=C/C=C(C)/C=C/C2=C(C)CCCC2(C)C)C(C)(C)CCC1
- Acceptor (MNXM8975; keggC:C00028)
- a reduced two electron carrier (MNXM36; metacycM:Donor-H2), H4*, charge 0, SMILES [H][*]([H])([H])[H]
- beta-Isorenieratene (MNXM7128; chebi:80461), C40H52, charge 0, SMILES CC1=CC=C(C)C(/C=C/C(C)=C/C=C/C(C)=C/C=C/C=C(C)/C=C/C=C(C)/C=C/C2=C(C)CCCC2(C)C)=C1C
EC numbers: 1.3.99.39 (carotenoid phi-ring synthase)

The same reaction in each source database:
- MetaCyc RXN-19133: beta-carotene + 2 an oxidized electron carrier => beta-isorenieratene + 2 a reduced two electron carrier
- ModelSEED rxn43945: beta-Carotene + 2 Acceptor = beta-Isorenieratene + 2 Donor-H2
